superpathway of pyrimidine deoxyribonucleoside salvage
Source: HumanCyc, through Pathway Commons. Organism: Homo sapiens.
Pathway Commons derived these pairs by rule from the database's reactions. Any PMIDs belong to those reactions, and may not test the pair.

Binary relations derived from the pathway's reactions:
- CDA catalyses a step that precedes the step catalysed by TK1 [PMID 7923172, 8001985, 8422236, 9342341, 12535661, 14744791 and 2 more]; TK2 [PMID 7923172, 8001985, 8422236, 9342341, 9989599, 12535661 and 2 more].
- CMPK1 catalyses a step that precedes the step catalysed by NME1, NME2 [PMID 3026468, 7050910, 9924799, 10462544, 11912132]; NME2P1, NME5, NME7 [PMID 11912132]; NME3, NME6 [PMID 10462544, 11912132]; NME4 [PMID 9098850, 9099850, 11912132].
- CMPK2 catalyses a step that precedes the step catalysed by NME1, NME2 [PMID 9924799]; NME2P1, NME3, NME5, NME6, NME7; NME4 [PMID 9098850, 9099850].
- DCK catalyses a step that precedes the step catalysed by CMPK1 [PMID 1406603, 9342341, 10387103, 10462544, 11912132, 12535661]; CMPK2, NME2P1, NME3, NME4, NME5, NME6, NME7 [PMID 1406603]; NME1, NME2 [PMID 1406603, 9342341, 9924799, 10387103, 12535661].
- DTYMK catalyses a step that precedes the step catalysed by NME1, NME2 [PMID 8024690, 8967971, 9924799, 10585400]; NME2P1 [PMID 8024690]; NME3, NME5, NME6, NME7 [PMID 8024690, 8967971, 10585400]; NME4 [PMID 8024690, 8967971, 9098850, 10585400].
- Each of NME1, NME2 catalyses a step that precedes the step catalysed by DCK [PMID 1406603, 9342341, 9924799, 10387103, 12535661].
- Each of NME2P1, NME3, NME4, NME5, NME6, NME7 catalyses a step that precedes the step catalysed by DCK [PMID 1406603].
- TK1 catalyses a step that precedes the step catalysed by DTYMK [PMID 3335503, 8024690]; TYMS [PMID 2243092, 2656695, 9342341, 12535661, 14967037, 15611477].
- TK2 catalyses a step that precedes the step catalysed by DTYMK [PMID 8024690, 9989599]; TYMS [PMID 2243092, 2656695, 9342341, 9989599, 12535661, 14967037].
- TYMS catalyses a step that precedes the step catalysed by DTYMK [PMID 2243092, 2656695, 8024690, 14967037].
- 2'-deoxycytidine is consumed under control of CDA [PMID 7923172, 8001985, 8422236, 14744791, 15087440, 15689149]; DCK [PMID 1406603, 1996353, 2539852, 2542307, 2548513, 2844225 and 6 more].
- 2'-deoxyuridine is consumed under control of TK1 [PMID 9342341, 12535661, 15611477]; TK2 [PMID 1063125, 1597187, 2026611, 9342341, 9989599, 11812127 and 1 more].
- nucleoside 5'-triphoshate is consumed under control of DCK [PMID 1406603].
- thymidine is consumed under control of TK1 [PMID 1063125, 2026611, 3335503, 3372530, 8340387, 15733844]; TK2 [PMID 1063125, 1597187, 2026611, 9342341, 9989599, 12535661].
- dUMP(2-) is consumed under control of TYMS [PMID 2243092, 2656695, 11278511, 14967037].
- 2'-deoxycytosine 5'-monophosphate(2-) is consumed under control of CMPK1 [PMID 10462544, 11912132]; CMPK2.
- dTDP(3-) is consumed under control of NME1, NME2 [PMID 1851158, 3026468, 7050910, 8967971, 9488696, 9924799 and 4 more]; NME2P1; NME3, NME5, NME6, NME7 [PMID 8967971, 10585400]; NME4 [PMID 3026468, 8967971, 9098850, 9099850, 9488696, 10585400 and 2 more].
- dCDP(3-) is consumed under control of NME1, NME2 [PMID 1851158, 7050910, 9488696, 9924799, 11277919, 12972261 and 1 more]; NME2P1, NME3, NME5, NME6, NME7; NME4 [PMID 9099850, 9488696, 10799505, 18635542].
- dTMP(2-) is consumed under control of DTYMK [PMID 8024690].
- 2'-deoxycytidine is used to produce 2'-deoxyuridine, ammonium [PMID 7923172, 8001985, 8422236, 14744791, 15087440, 15689149]; 2'-deoxycytosine 5'-monophosphate(2-) [PMID 213049, 265735, 1063125, 1406603, 1597187, 1657002 and 16 more]; nucleoside 5'-diphosphate(3-).
- 2'-deoxyuridine is used to produce dUMP(2-) [PMID 1063125, 1597187, 2026611, 9342341, 9989599, 11812127 and 1 more].
- nucleoside 5'-triphoshate is used to produce 2'-deoxycytosine 5'-monophosphate(2-), nucleoside 5'-diphosphate(3-).
- thymidine is used to produce dTMP(2-) [PMID 1063125, 1597187, 2026611, 3335503, 3372530, 8340387 and 2 more].
- dUMP(2-) is used to produce dTMP(2-) [PMID 2656695, 11278511].
- 2'-deoxycytosine 5'-monophosphate(2-) is used to produce dCDP(3-) [PMID 40615, 10215863, 10462544, 11912132, 15630091, 19766732 and 2 more].
- dTDP(3-) is used to produce dTTP(4-) [PMID 1320895, 1851158, 3026468, 6097526, 6297538, 7050910 and 9 more].
- dCDP(3-) is used to produce dCTP(4-) [PMID 1851158, 9488696, 10799505, 11277919, 12972261, 13211603 and 1 more].
- dTMP(2-) is used to produce dTDP(3-) [PMID 18469].
- CDA controls production of 2'-deoxyuridine, ammonium [PMID 7923172, 8001985, 8422236, 14744791, 15087440, 15689149].
- CMPK1 controls production of dCDP(3-) [PMID 10462544, 11912132].
- CMPK2 controls production of dCDP(3-).
- DCK controls production of 2'-deoxycytosine 5'-monophosphate(2-) [PMID 1406603, 1996353, 2539852, 2542307, 2548513, 2844225 and 6 more]; nucleoside 5'-diphosphate(3-) [PMID 1406603].
- DTYMK controls production of dTDP(3-) [PMID 8024690].
- Each of NME1, NME2 controls production of dTTP(4-) [PMID 1851158, 3026468, 7050910, 8967971, 9488696, 9924799 and 4 more]; dCTP(4-) [PMID 1851158, 9488696, 9924799, 11277919, 12972261, 13211603].
- NME2P1 controls production of dCTP(4-), dTTP(4-).
- Each of NME3, NME5, NME6, NME7 controls production of dTTP(4-) [PMID 8967971, 10585400]; dCTP(4-).
- NME4 controls production of dTTP(4-) [PMID 3026468, 8967971, 9098850, 9099850, 9488696, 10585400 and 2 more]; dCTP(4-) [PMID 9099850, 9488696, 10799505, 18635542].
- TK1 controls production of dUMP(2-) [PMID 9342341, 12535661, 15611477]; dTMP(2-) [PMID 1063125, 2026611, 3335503, 3372530, 8340387, 15733844].
- TK2 controls production of dUMP(2-) [PMID 1063125, 1597187, 2026611, 9342341, 9989599, 11812127 and 1 more]; dTMP(2-) [PMID 1063125, 1597187, 2026611, 9989599].
- TYMS controls production of dTMP(2-) [PMID 2656695, 11278511].
- 2'-deoxycytidine reacts with nucleoside 5'-triphoshate.
- Found in complexes with one another: NME1, NME2.

Genes (16): CDA, CMPK1, CMPK2, DCK, DTYMK, NME1, NME2, NME2P1, NME3, NME4, NME5, NME6, NME7, TK1, TK2, TYMS
Small molecules (13): 2'-deoxycytidine; 2'-deoxycytosine 5'-monophosphate(2-); 2'-deoxyuridine; ammonium; dCDP(3-); dCTP(4-); dTDP(3-); dTMP(2-); dTTP(4-); dUMP(2-); nucleoside 5'-diphosphate(3-); nucleoside 5'-triphoshate; thymidine